MNXR193461: GDP-Man:alpha-D-Gal-diphosphoundecaprenol alpha-1,3-mannosyltransferase

Reaction: GDP + alpha-D-mannosyl-(1->3)-alpha-D-galactosyl-diphospho-di-trans,octa-cis-undecaprenol + H(+) = GDP-alpha-D-mannose + alpha-D-Gal-PP-Und
Mass and charge balanced.
Compounds:
- GDP (MNXM1103285; chebi:58189), C10H12N5O11P2, charge -3, SMILES NC1=NC2=C(N=CN2[C@@H]2O[C@H](COP(=O)([O-])OP(=O)([O-])[O-])[C@@H](O)[C@H]2O)C(=O)N1
- alpha-D-mannosyl-(1->3)-alpha-D-galactosyl-diphospho-di-trans,octa-cis-undecaprenol (MNXM1128734; chebi:167468), C67H110O17P2, charge -2, SMILES CC(C)=CCC/C(C)=C/CC/C(C)=C/CC/C(C)=C\CC/C(C)=C\CC/C(C)=C\CC/C(C)=C\CC/C(C)=C\CC/C(C)=C\CC/C(C)=C\CC/C(C)=C\COP(=O)([O-])OP(=O)([O-])O[C@H]1O[C@H](CO)[C@H](O)[C@H](O[C@H]2O[C@H](CO)[C@@H](O)[C@H](O)[C@@H]2O)[C@H]1O
- H(+) (MNXM1; mnx:PROTON), H, charge 1, SMILES [H+]
- GDP-alpha-D-mannose (MNXM1104188; chebi:57527), C16H23N5O16P2, charge -2, SMILES NC1=NC2=C(N=CN2[C@@H]2O[C@H](COP(=O)([O-])OP(=O)([O-])O[C@H]3O[C@H](CO)[C@@H](O)[C@H](O)[C@@H]3O)[C@@H](O)[C@H]2O)C(=O)N1
- alpha-D-Gal-PP-Und (MNXM1371468; metacycM:CPD-191), C61H100O12P2, charge -2, SMILES C/C=C(/C)CC/C=C(/C)CC/C=C(/C)CC/C=C(/C)CC/C=C(/C)CC/C=C(/C)CC/C=C(/C)CC/C=C(/C)CC/C=C(\C)CC/C=C(\C)CC/C=C(\C)COP(=O)([O-])OP(=O)([O-])O[C@H]1O[C@H](CO)[C@H](O)[C@H](O)[C@H]1O
EC numbers: 2.4.1.379 (GDP-Man:alpha-D-Gal-diphosphoundecaprenol alpha-1,3-mannosyltransferase)

The same reaction in each source database:
- MetaCyc RXN-21846: GDP-alpha-D-mannose + alpha-D-Gal-PP-Und => alpha-D-Man-(1->3)-alpha-D-Gal-PP-Und + GDP + H+
